PRC1 (protein regulator of cytokinesis 1)
Signalling relations curated in SPIKE. Organism: Homo sapiens.

- Member of: Mitotic Spindle (complex)
- Upstream: TP53 inhibits (-) PRC1 by transcription regulation [Li 2004, PMID 15531928]
- Upstream: KIF4A activates (+) PRC1 [Zhu 2005, PMID 15625105]
- Upstream: CycB-Cdc2 inhibits (-) PRC1 by phosphorylation [Glotzer 2005, PMID 15774750]
- Interacts with: TRIM37 (IP) [PMID 16189514, 16713569]; KRT20 (IP) [PMID 16189514]; NFKBIB [PMID 14743216]; XPA (Y2H) [PMID 11058119]; USHBP1 (IP) [PMID 16713569]; CCDC85B (Y2H) [PMID 16189514]